Pathway: L-threonine biosynthesis
Organism: Buchnera aphidicola subsp. Cinara cedri (strain Cc)

Class: Amino-acid biosynthesis

Sub-pathway: L-threonine from L-aspartate
Step 4 of 5: Homoserine kinase, gene thrB (BCc_126), UniProt Q057U7, EC 2.7.1.39
  L-homoserine + ATP = O-phospho-L-homoserine + ADP + H(+) [RHEA:13985]
  Location: Cytoplasm
  Function: Catalyzes the ATP-dependent phosphorylation of L-homoserine to L-homoserine phosphate.
  Evidence for the pathway: by sequence model
